One subsystem of Human-GEM, a genome-scale metabolic model of Homo sapiens: 27 reactions and 19 genes.

1. (R)-Mevalonate:NADP+ oxidoreductase (CoA acylating), EC 1.1.1.34
   2 H+ + HMG-CoA + 2 NADPH => (R)-mevalonate + CoA + 2 NADP+  (cytosol)
   Genes: HMGCR
   Evidence: PMID 10698924, 11108725, 12454262, 3745272, 3883347

2. ATP:(R)-mevalonate 5-phosphotransferase, EC 2.7.1.36
   (R)-mevalonate + ATP => (R)-5-phosphomevalonate + ADP + H+  (cytosol)
   Genes: MVK
   Evidence: PMID 1377680, 14730012, 11108725, 11111075, 12121718, 17180682, 7904598

3. ATP:(R)-5-phosphomevalonate phosphotransferase, EC 2.7.4.2
   (R)-5-diphosphomevalonate + ADP <=> (R)-5-phosphomevalonate + ATP  (cytosol)
   Genes: PMVK
   Evidence: PMID 16519518, 14729858, 10191291, 11108725, 12121718, 17180682, 8663599

4. isopentenyl-diphosphate Delta3-Delta2-isomerase, EC 5.3.3.2
   isopentenyl-pPP => dimethylallyl-PP  (cytosol)
   Genes: IDI1 or IDI2
   Evidence: PMID 8806705, 11108725, 12121718, 17180682

5. farnesyl-diphosphate:farnesyl-diphosphate farnesyltransferase, EC 2.5.1.21
   2 farnesyl-PP => PPi + presqualene-PP  (cytosol)
   Genes: FDFT1
   Evidence: PMID 10896663, 11108725, 1527001, 17180682, 7864626, 8509416

6. presqualene-diphosphate diphosphate-lyase (reducing, squalene-forming), EC 2.5.1.21
   H+ + NADPH + presqualene-PP => NADP+ + PPi + squalene  (cytosol)
   Genes: FDFT1
   Evidence: PMID 10896663, 10449533, 1527001, 7864626, 8509416

7. squalene,NADPH-hemoprotein:oxygen oxidoreductase (2,3-epoxidizing), EC 1.14.14.17
   H+ + NADPH + O2 + squalene => H2O + NADP+ + squalene 2,3-oxide  (cytosol)
   Genes: SQLE
   Evidence: PMID 10666321, 10484604, 11108725, 7946524, 8993542

8. (S)-2,3-Epoxysqualene mutase (cyclizing, lanosterol-forming), EC 5.4.99.7
   squalene 2,3-oxide => lanosterol  (cytosol)
   Genes: LSS
   Evidence: PMID 8593458, 5918048, 10484604, 11108725, 7639730, 7946524, 8993542

9. cytochrome P450 (lanosterol), EC 1.14.14.154
   H+ + lanosterol + NADPH + O2 => 4,4-dimethyl-14alpha-hydroxymethyl-5alpha-cholesta-8,24-dien-3beta-ol + H2O + NADP+  (cytosol)
   Genes: CYP51A1

10. cytochrome P450 (4,4-dimethyl-14alpha-hydroxymethyl-5alpha-cholesta-8,24-dien-3beta-ol), EC 1.14.14.154
   4,4-dimethyl-14alpha-hydroxymethyl-5alpha-cholesta-8,24-dien-3beta-ol + H+ + NADPH + O2 => 4,4-dimethyl-14alpha-formyl-5alpha-cholesta-8,24-dien-3beta-ol + 2 H2O + NADP+  (cytosol)
   Genes: CYP51A1

11. sterol 14alpha-demethylase (4,4-dimethyl-14alpha-formyl-5alpha-cholesta-8,24-dien-3beta-ol), EC 1.14.14.154
   4,4-dimethyl-14alpha-formyl-5alpha-cholesta-8,24-dien-3beta-ol + NADPH + O2 => 4,4-dimethyl-5alpha-cholesta-8,14,24-trien-3beta-ol + formate + H2O + NADP+  (cytosol)
   Genes: CYP51A1
   Evidence: PMID 11111101

12. 4,4-dimethyl-5a-cholesta-8,24-dien-3b-ol:NADP+ D14-oxidoreductase, EC 1.3.1.70
   4,4-dimethyl-5alpha-cholesta-8,14,24-trien-3beta-ol + H+ + NADPH => 14-demethyllanosterol + NADP+  (cytosol)
   Genes: LBR or TM7SF2
   Evidence: PMID 16784888, 11969204, 7946524

13. 14-demethyllanosterol,ferrocytochrome-b5:oxygen oxidoreductase (hydroxylating), EC 1.14.18.9
   14-demethyllanosterol + H+ + NADPH + O2 => 4alpha-hydroxymethyl-4beta-methyl-5alpha-cholesta-8,24-dien-3beta-ol + H2O + NADP+  (cytosol)
   Genes: MSMO1 or FAXDC2

14. 4alpha-methylsterol monooxygenase (4alpha-hydroxymethyl-4beta-methyl-5alpha-cholesta-8,24-dien-3beta-ol), EC 1.14.18.9
   4alpha-hydroxymethyl-4beta-methyl-5alpha-cholesta-8,24-dien-3beta-ol + H+ + NADPH + O2 => 4alpha-formyl-4beta-methyl-5alpha-cholesta-8,24-dien-3beta-ol + 2 H2O + NADP+  (cytosol)
   Genes: MSMO1 or FAXDC2

15. 4alpha-methylsterol monooxygenase (4alpha-formyl-4beta-methyl-5alpha-cholesta-8,24-dien-3beta-ol), EC 1.14.18.9
   4alpha-formyl-4beta-methyl-5alpha-cholesta-8,24-dien-3beta-ol + H+ + NADPH + O2 => 4alpha-carboxy-4beta-methyl-5alpha-cholesta-8,24-dien-3beta-ol + H2O + NADP+  (cytosol)
   Genes: MSMO1 or FAXDC2

16. NAD(P) dependent steroid dehydrogenase-like (4alpha-carboxy-4beta-methyl-5alpha-cholesta-8,24-dien-3beta-ol, NADP+), EC 1.1.1.170
   4alpha-carboxy-4beta-methyl-5alpha-cholesta-8,24-dien-3beta-ol + NADP+ => 3-keto-4-methylzymosterol + CO2 + H+ + NADPH  (cytosol)
   Genes: NSDHL
   Evidence: PMID 10369263, 11969204, 12837764, 14506130, 7946524

17. 4alpha-methylzymosterol:NADP+ 3-oxidoreductase, EC 1.1.1.270
   3-keto-4-methylzymosterol + H+ + NADPH <=> 4alpha-methylzymosterol + NADP+  (cytosol)
   Genes: HSD17B7
   Evidence: PMID 11969204, 10544267, 12732193, 12829805

18. 4alpha-methylsterol monooxygenase (4alpha-methylzymosterol), EC 1.14.18.9
   4alpha-methylzymosterol + H+ + NADPH + O2 => 4alpha-hydroxymethyl-5alpha-cholesta-8,24-dien-3beta-ol + H2O + NADP+  (cytosol)
   Genes: MSMO1 or FAXDC2

19. 4alpha-methylsterol monooxygenase (4alpha-hydroxymethyl-5alpha-cholesta-8,24-dien-3beta-ol), EC 1.14.18.9
   4alpha-hydroxymethyl-5alpha-cholesta-8,24-dien-3beta-ol + H+ + NADPH + O2 => 4alpha-formyl-5alpha-cholesta-8,24-dien-3beta-ol + 2 H2O + NADP+  (cytosol)
   Genes: MSMO1 or FAXDC2

20. 4alpha-methylsterol monooxygenase (4alpha-formyl-5alpha-cholesta-8,24-dien-3beta-ol), EC 1.14.18.9
   4alpha-formyl-5alpha-cholesta-8,24-dien-3beta-ol + H+ + NADPH + O2 => 4alpha-carboxy-5alpha-cholesta-8,24-dien-3beta-ol + H2O + NADP+  (cytosol)
   Genes: MSMO1 or FAXDC2

21. NAD(P) dependent steroid dehydrogenase-like (4alpha-carboxy-5alpha-cholesta-8,24-dien-3beta-ol), EC 1.1.1.170
   4alpha-carboxy-5alpha-cholesta-8,24-dien-3beta-ol + NADP+ => CO2 + H+ + NADPH + 5alpha-cholesta-8,24-dien-3-one  (cytosol)
   Genes: NSDHL
   Evidence: PMID 14506130

22. hydroxysteroid 17-beta dehydrogenase (5alpha-cholesta-8,24-dien-3-one), EC 1.1.1.270
   H+ + NADPH + 5alpha-cholesta-8,24-dien-3-one => NADP+ + zymosterol  (cytosol)
   Genes: HSD17B7
   Evidence: PMID 11969204

23. delta8,24-Cholestadien-3beta-ol delta7-delta8-isomerase, EC 5.3.3.5
   zymosterol => 5alpha-cholesta-7,24-dien-3beta-ol  (cytosol)
   Genes: EBP
   Evidence: PMID 10391218, 10391219, 12133002, 2422166, 7946524

24. sterol-C5-desaturase (5alpha-cholesta-7,24-dien-3beta-ol), EC 1.14.19.20
   5alpha-cholesta-7,24-dien-3beta-ol + H+ + NADPH + O2 => 7-dehydrodesmosterol + 2 H2O + NADP+  (cytosol)
   Genes: SC5D
   Evidence: PMID 12189593, 12812989, 11969204

25. 7-dehydrocholesterol reductase (7-dehydrodesmosterol), EC 1.3.1.21
   7-dehydrodesmosterol + H+ + NADPH => desmosterol + NADP+  (cytosol)
   Genes: DHCR7
   Evidence: PMID 9465114, 15670717, 11111101

26. cholesterol:NADP+ Delta24-oxidoreductase, EC 1.3.1.72
   desmosterol + H+ + NADPH => cholesterol + NADP+  (cytosol)
   Genes: DHCR24
   Evidence: PMID 11519011, 15670717, 7946524, 9465114

27. NAD(P) dependent steroid dehydrogenase-like (4alpha-carboxy-4beta-methyl-5alpha-cholesta-8,24-dien-3beta-ol, NAD+), EC 1.1.1.170
   4alpha-carboxy-4beta-methyl-5alpha-cholesta-8,24-dien-3beta-ol + NAD+ => 3-keto-4-methylzymosterol + CO2 + H+ + NADH  (cytosol)
   Genes: NSDHL
   Evidence: PMID 14506130, 10369263, 11969204, 12837764, 7946524

Genes: HMGCR, MVK, PMVK, IDI1, IDI2, FDFT1, SQLE, LSS, CYP51A1, LBR, TM7SF2, MSMO1, FAXDC2, NSDHL, HSD17B7, EBP, SC5D, DHCR7, DHCR24

Subsystem: Cholesterol biosynthesis 1 (Bloch pathway)